sovateltide
Rattus norvegicus, Comparative Toxicogenomics Database, MeSH C074308

Interactions in context:
- EDNRA protein affects the susceptibility to sovateltide (PMID 18823320)
- sovateltide binds to and results in increased activity of EDNRB protein (PMID 16151434)

Effects on cell and tissue processes:
- Bosentan inhibits the reaction [sovateltide results in increased vasoconstriction], in Lung (PMID 10961375)
- sovateltide results in increased vasoconstriction, in Lung (PMID 10961375)
